Organism: Geobacillus thermodenitrificans (strain NG80-2)

Sub-pathway: heme O from protoheme
Step 1 of 1: Protoheme IX farnesyltransferase, gene ctaB (GTNG_0946), UniProt A4ILX0, EC 2.5.1.141
  heme b + (2E,6E)-farnesyl diphosphate + H2O = Fe(II)-heme o + diphosphate [RHEA:28070]
  Location: Cell membrane; Multi-pass membrane protein
  Function: Converts heme B (protoheme IX) to heme O by substitution of the vinyl group on carbon 2 of heme B porphyrin ring with a hydroxyethyl farnesyl side group.
  Evidence for the pathway: by sequence model

Pathway: heme O biosynthesis (porphyrin-containing compound metabolism) in Geobacillus thermodenitrificans (strain NG80-2).
